CTBS (Homo sapiens): relations recorded in Comparative Toxicogenomics Database
This database curates links between chemicals and genes. Its gene-to-gene pairs are inferred by rule, often only because both genes are linked to the same chemical, so the cited papers may not show a direct effect.

CTBS has its expression controlled by NOG [PMID 27188386].
CTBS is affected by 4,4'-sulfonyldiphenol [PMID 34186270]; Resveratrol [PMID 23557933]; Salinomycin [PMID 19682730]; Selenium [PMID 19244175]; all-trans-retinoic acid [PMID 33167477]; aristolochic acid A [PMID 33212167]; atrazine [PMID 22378314]; benzo[a]pyrene [PMID 27901495]; bisphenol A [PMID 31601247]; butanal [PMID 26079696]; cobalt dichloride [PMID 19376846]; cyclosporin A [PMID 27989131]; dicrotophos [PMID 28302478]; dorsomorphin [PMID 27188386]; doxorubicin [PMID 29803840]; entinostat [PMID 27188386]; fulvestrant [PMID 31601247]; glycidyl methacrylate [PMID 36641056]; methyl methanesulfonate [PMID 23649840]; methylmercury chloride [PMID 23179753]; ochratoxin A [PMID 30559759]; silicon dioxide [PMID 25351596, 25895662]; sodium arsenite [PMID 29319823]; sunitinib [PMID 31533062]; tamoxifen [PMID 15604281].
CTBS is affected by trichostatin A [PMID 24935251, 26272509, 27188386]; urethane [PMID 28818685]; valproic acid [PMID 23179753, 24935251, 25979313, 27188386, 28001369, 29154799]; zoledronic acid [PMID 20977926].